A KEGG ortholog group

Functional classification
KEGG Orthology (KO) > Brite Hierarchies > Protein families: genetic information processing > Membrane trafficking
Membrane trafficking > Exocytosis > Tethering complex > Exocyst complex assembly proteins

This ortholog is exocyst complex component 3-like protein.
KEGG ortholog K19987
Symbol: EXOC3L1

Genes in model organisms
Homo sapiens (human): EXOC3L1
Mus musculus (house mouse): Exoc3l
Rattus norvegicus (rat): Exoc3l1
Danio rerio (zebrafish): exoc3l1

References
Saito T et al. Involvement of Exoc3l, a protein structurally related to the exocyst subunit Sec6, in insulin secretion. Biomed Res 29:85-91 (2008) doi:10.2220/biomedres.29.85
